RDN5-3 (SGD:S000006481)
Organism: Saccharomyces cerevisiae S288C
Type: Gene Ontology causal activity model

Annotated activities:
- RDN5-3 acts in cytoplasmic translation [PMID 16047201]
- RDN5-3 has structural constituent of ribosome [PMID 16047201]
Other statements:
- RDN5-3 (part of cytosolic large ribosomal subunit) [PMID 16047201]